Reaction: ATP:D-fructose 6-phosphotransferase
KEGG reaction R00760

[Equation]
ATP + D-Fructose <=> ADP + D-Fructose 6-phosphate

[Compounds]
ATP (C00002, C10H16N5O13P3)
ADP (C00008, C10H15N5O10P2)
D-Fructose 6-phosphate (C00085, C6H13O9P)
D-Fructose (C00095, C6H12O6)

[Substrate-product pairs]
ATP / ADP (RC00002)
D-Fructose 6-phosphate / D-Fructose (RC00017)

[Pathways]
Fructose and mannose metabolism (map00051)
Starch and sucrose metabolism (map00500)
Amino sugar and nucleotide sugar metabolism (map00520)
Metabolic pathways (map01100)
Biosynthesis of secondary metabolites (map01110)
Biosynthesis of nucleotide sugars (map01250)

[Enzymes]
hexokinase (EC 2.7.1.1)
fructokinase (EC 2.7.1.4)

[Orthologs]
hexokinase (HK, K00844): human HK1, HK2, HK3, HKDC1; budding yeast GLK1, EMI2, HXK1, HXK2, NGK1; Arabidopsis HXK3, HKL1, HXK2, ATHXK4, HXK1, HKL3
fructokinase (scrK, K00847): Arabidopsis AT1G06020, AT1G06030, AT1G50390, AT1G66430, AT2G31390, AT3G59480, AT4G10260, AT5G51830; E. coli mak

[Cross-references]
RHEA: 16128
